picolinate degradation

Organisms with evidence: Alcaligenes faecalis, Pseudomonas putida KT2440, Pseudomonas putida S16, Brucella rhizosphaerae SJY1
Source: MetaCyc
The source copy stores no step order; order and directions below are inferred from shared metabolites.

Reactions in order:
1. picolinate + H2O + an oxidized unknown electron carrier => 6-hydroxypicolinate + a reduced unknown electron carrier (RXN-20887)
   enzyme: picolinate 6-hydroxylase [Alcaligenes faecalis], encoded by picA3 (A0A1X9WE63) + picA2 (A0A1X9WE64) + picA1 (A0A1X9WE62); cofactors: a [2Fe-2S] iron-sulfur cluster, cytidylyl molybdenum cofactor, FAD
2. 6-hydroxypicolinate + oxygen + NADH + H+ => 3,6-dihydroxypicolinate + H2O + NAD+ (EC 1.14.13.-; RXN-20886)
   enzyme: 6-hydroxypicolinate 3-monooxygenase [Alcaligenes faecalis], encoded by picB4 (A0A1X9WE58) + picB3 (A0A1X9WE59) + picB2 (A0A1X9WE60) + picB1 (A0A1X9WE61)
3. 3,6-dihydroxypicolinate + H+ => 2,5-dihydroxypyridine + CO2 (EC 4.1.1.-; RXN-20885)
   enzyme: 3,6-dihydroxypicolinate decarboxylase [Alcaligenes faecalis], encoded by picC (A0A1X9WE52); inhibited by Hg2+, Co2+, Ag+, diethylpyrocarbonate (irreversible)
4. 2,5-dihydroxypyridine + oxygen => H+ + N-formylmaleamate (EC 1.13.11.9; 1.13.11.9-RXN)
   enzyme: 2,5-dihydroxypyridine dioxygenase [Pseudomonas putida], encoded by nicX (PP_3945); cofactors: Fe2+
   enzyme: 2,5-dihydroxypyridine dioxygenase, gene not recorded (protein 2,5-dihydroxypyridine oxygenase subunit); activated by Fe2+; inhibited by N-ethylmaleimide, p-chloromercuribenzoate, cyanate, 2,2'-dipyridyl, hydrogen peroxide, o-phenanthroline, EDTA
   enzyme: 2,5-dihydroxypyridine 5,6-dioxygenase [Alcaligenes faecalis], encoded by picD (A0A1X9WE54); cofactors: Fe2+
   enzyme: 2,5-dihydroxypyridine dioxygenase [Pseudomonas putida], encoded by nicX (F8G0M1); activated by Fe2+
   enzyme: 2,5-dihydroxypyridine dioxygenase [Brucella rhizosphaerae SJY1], encoded by vppE (A0A075XFI4); cofactors: Fe2+
5. N-formylmaleamate + H2O => H+ + maleamate + formate (EC 3.5.1.106; RXN-11318)
   enzyme: N-formylmaleamate deformylase [Pseudomonas putida], encoded by nicD (PP_3943), nicD (F8G0M2)
   enzyme: N-formylmaleamate deformylase [Brucella rhizosphaerae SJY1], encoded by vppF (A0A075XAI2)
   enzyme: N-formylmaleamate deformylase [Alcaligenes faecalis], encoded by picE (A0A1X9WE55)
6. maleamate + H2O => maleate + ammonium (EC 3.5.1.107; RXN-646)
   enzyme: maleamate amidohydrolase [Brucella rhizosphaerae SJY1], encoded by vppG (A0A075X9G2)
   enzyme: maleamate amidohydrolase [Pseudomonas putida], encoded by nicF (F8G0M0), nicF (PP_3941)
   enzyme: maleamate amidohydrolase [Alcaligenes faecalis], encoded by picF (A0A1X9WE57)
7. maleate <=> fumarate (EC 5.2.1.1; MALEATE-ISOMERASE-RXN)
   enzyme: maleate isomerase [Brucella rhizosphaerae SJY1], encoded by vppH (A0A075X8S7)
   enzyme: maleate isomerase [Pseudomonas putida], encoded by maiA (F8G0M3)
   enzyme: maleate cis-trans isomerase [Pseudomonas putida], encoded by nicE (PP_3942)
   enzyme: maleate isomerase [Alcaligenes faecalis], encoded by picG (O24766)
   enzyme: maleate cis-trans isomerase, encoded by maiA (C3K9X5); inhibited by deoxycholate, bromoacetate

Genes (21): picA3, picA2, picA1, picB4, picB3, picB2, picB1, picC, nicX, picD, vppE, nicD, vppF, picE, vppG, nicF, picF, vppH, maiA, nicE, picG

Identifier: PWY-8085
Pathway class: Carboxylic Acid Degradation
Expected taxonomic range: Bacteria
